MNXR202925: reaction in the MetaNetX namespace

Reaction: a long-chain (2E)-enoyl-CoA + H2O = a (3S)-3-hydroxyacyl-CoA
Not balanced or not checked.

The same reaction in each source database:
- Rhea 78915: a long-chain (3S)-3-hydroxy fatty acyl-CoA = a long-chain (2E)-enoyl-CoA + H2O
